Curated lipid reactions of one Mus musculus enzyme (SwissLipids):

1. 1-hexadecanoyl-sn-glycero-3-phosphoethanolamine + (9Z)-octadecenoyl-CoA => 1-hexadecanoyl-2-(9Z-octadecenoyl)-sn-glycero-3-phosphoethanolamine + CoA (RHEA:36016)
2. 1-(9Z-octadecenoyl)-sn-glycero-3-phosphoethanolamine + (9Z)-octadecenoyl-CoA => 1,2-di-(9Z-octadecenoyl)-sn-glycero-3-phosphoethanolamine + CoA (RHEA:37500)
3. 1-(9Z-octadecenoyl)-sn-glycero-3-phospho-L-serine + (9Z)-octadecenoyl-CoA => CoA + 1,2-di-(9Z-octadecenoyl)-sn-glycero-3-phospho-L-serine (RHEA:37408)
4. 1-octadecanoyl-sn-glycero-3-phosphoethanolamine + (9Z)-octadecenoyl-CoA => CoA + 1-octadecanoyl-2-(9Z-octadecenoyl)-sn-glycero-3-phosphoethanolamine (RHEA:37524)
5. (9Z)-octadecenoyl-CoA + 1-O-(alk-1Z-enyl)-sn-glycero-3-phosphoethanolamine => CoA + 1-(Z)-alk-1-enyl-2-oleoyl-sn-glycero-3-phosphoethanolamine zwitterion (RHEA:37632)

Together, these records describe Mboat1 (Membrane-bound glycerophospholipid O-acyltransferase 1, Q8BH98), Mus musculus.